N-(carboxyheptyl)maleimide
Ovis aries, Comparative Toxicogenomics Database, MeSH C109338

N-(carboxyheptyl)maleimide analog affects the folding of protein:
- PTGS1 (PMID 8648609)

Interactions in context:
- Hemin inhibits the reaction [N-(carboxyheptyl)maleimide affects the folding of PTGS1 protein] (PMID 8648609)
- N-(carboxyheptyl)maleimide binds to and affects the folding of and results in decreased activity of PTGS1 protein (PMID 8648609)
